Pathway figure: Simplified representation of the oxic and anoxic pathways for D-glucose catabolism in E
Paper: Escherichia coli redox mutants as microbial cell factories for the synthesis of reduced biochemicals. Jimena A. Ruiz, et al. Comput Struct Biotechnol J. 2012;3:e201210019. PMC3962086, F1
Candidate Homo sapiens genes, from OCR of the figure and alias matching: WDTC1

Caption: Simplified representation of the oxic and anoxic pathways for D-glucose catabolism in E. coli. Oxic pathways are sketched to the right of the outline, and anoxic pathways are represented to the left along with the main fermentation metabolites formed (in red). The initial catabolic steps of D-glucose through the Embden-Meyerhof-Parnas pathway, which are independent of the presence of O2, are indicated by a dashed vertical arrow. Central metabolites relevant for the production of the reduced biochemicals discussed in the text are shown in boldface. The double arrow representing the conversion of pyruvate into acetyl-CoA illustrate the activity of either the pyruvate dehydrogenase complex (mostly under oxic conditions, right), or pyruvate-formate lyase (mostly under anoxic conditions, left). Secretion of fermentation metabolites and active H+ pumping are indicated by red arrows. Slanted arrowheads identify metabolic steps that are subjected to regulation by the ArcBA system (red) and/or the CreBC system (purple). Abbreviations are as follows: NDHI and NDHII, NADH:ubiquinone oxido-reductases I and II, respectively; Q, (ubi)quinone/(ubi)quinol; Cyt d and Cyt o; cytochromes d and o oxidases, respectively; CoA, coenzyme A; TCA cycle, tricarboxylic acid cycle. Nota bene, although the TCA cycle is depicted as an entirely oxic sequence of reactions in this scheme, the reductive branch, active under conditions with restricted O2 supply, produces succinate as a fermentation metabolite.
